Eif3c: innate immunity interactions
Curated in InnateDB. Organism: Mus musculus.

Eed interacts with Eif3c (physical association). coimmunoprecipitation, stem cell, embryo, PMID 24457600; affinity chromatography technology, PMID 24457600
Ifit1 physically interacts with Eif3c (physical interaction). anti bait coimmunoprecipitation, PMID 15561726